Reaction: 3-oxopropanoyl-CoA + H2O = 3-oxopropanoate + H(+) + CoA
Mass and charge balanced.
Compounds:
- 3-oxopropanoyl-CoA (MNXM1364254; chebi:84996), C24H34N7O18P3S, charge -4, SMILES CC(C)(COP(=O)([O-])OP(=O)([O-])OC[C@H]1O[C@@H](N2C=NC3=C2N=CN=C3N)[C@H](O)[C@@H]1OP(=O)([O-])[O-])[C@@H](O)C(=O)NCCC(=O)NCCSC(=O)CC=O
- H2O (WATER; mnx:WATER), H2O, charge 0, SMILES [H]O[H]
- 3-oxopropanoate (MNXM1368841; chebi:33190), C3H3O3, charge -1, SMILES O=CCC(=O)[O-]
- H(+) (MNXM1; mnx:PROTON), H, charge 1, SMILES [H+]
- CoA (MNXM727276; chebi:57287), C21H32N7O16P3S, charge -4, SMILES CC(C)(COP(=O)([O-])OP(=O)([O-])OC[C@H]1O[C@@H](N2C=NC3=C2N=CN=C3N)[C@H](O)[C@@H]1OP(=O)([O-])[O-])[C@@H](O)C(=O)NCCC(=O)NCCS

The same reaction in each source database:
- KEGG: 3-Oxopropionyl-CoA + H2O <=> 3-Oxopropanoate + CoA
- MetaCyc: 3-oxopropanoyl-CoA + H2O => 3-oxopropanoate + coenzyme A + H+
- Rhea: 3-oxopropanoyl-CoA + H2O = 3-oxopropanoate + CoA + H(+)
- ModelSEED: H2O + 3-Oxopropionyl-CoA = CoA + H+ + 3-Oxopropanoate

Names: 3-oxopropionyl-CoA hydrolase; methylthioacryloyl-CoA hydratase
EC numbers: 4.2.1.155 (methylthioacryloyl-CoA hydratase)
Source identifiers: KEGG R10947, MetaCyc RXN-16012, Rhea 45156, ModelSEED rxn43858
MetaNetX MNXR114255
